A KEGG ortholog group

## Reactions catalysed
Dihydroisopentenyldehydrorhodopin + Acceptor <=> Isopentenyldehydrorhodopin + Reduced acceptor (R12708)
Dihydrobisanhydrobacterioruberin + Acceptor <=> Bisanhydrobacterioruberin + Reduced acceptor (R12709)

## Pathways
Carotenoid biosynthesis (map00906)
Metabolic pathways (map01100)
Biosynthesis of secondary metabolites (map01110)

## Modules
Bacterioruberin biosynthesis, archaea, lycopene => bacterioruberin (M01041)

## Functional classification
Enzymes > 1. Oxidoreductases > 1.3  Acting on the CH-CH group of donors > 1.3.99  With unknown physiological acceptors > 1.3.99.37  this ortholog

This ortholog is 1-hydroxy-2-isopentenylcarotenoid 3,4-desaturase.
KEGG ortholog K20611
Symbol: crtD
EC: 1.3.99.37

## Cross-references
COG: COG1233

## References
Yang Y et al. Complete biosynthetic pathway of the C50 carotenoid bacterioruberin from lycopene in the extremely halophilic archaeon Haloarcula japonica. J Bacteriol 197:1614-23 (2015) PMID:25712483
